UHRF2: pathway-derived functional interactions
Reactome functional interaction network. Organism: Homo sapiens.

- UHRF2 acts on [catalysis] SUMO1, UBE2I, ZNF131.
- UHRF2 is acted on by [expression control] BRCA1, MYC.